Subunit: HTRA3
Organism: Homo sapiens

Complexes listed under this subunit:
HTRA3 x2 [PDB; PDB:4ri0, PDB:2p3w]